This figure displays a suggested relationship between coagulation and inflammation in patients with a SARS-CoV-2-infection
COVID-19-Associated Hyper-Fibrinolysis: Mechanism and Implementations. Giris Jacob, et al. Front Physiol. 2020;11:596057. PMC7772395, F2

This figure displays a suggested relationship between coagulation and inflammation in patients with a SARS-CoV-2-infection. Spike proteins in the coronavirus’ envelope first bind to angiotensin-converting enzyme 2 (ACE2) receptors on the surface of epithelial cells (e.g., EC, endothelial cell). Type II transmembrane serine protease (TMPRSS2) then cleaves the spike protein in order to facilitate viral entry. The SARS-CoV-2 virus damages EC and promotes activation of the coagulation cascade (see ) via the TF-FVIIa (tissue factor pathway) and boosts fibrin generation (hyper-coagulation state). This hyper-activation of the fibrinolytic system results in increased plasmin production. Plasmin binds to the EC-plasmin receptor and degrades fibrin that leads to high plasma DDI levels. Membranous plasmin, which is a potent serine protease, could cleave the virus’ protein S hereby aiding its entry into host cells. This shared viral cleavage function with TMPRSS2 contributes to the increased infectivity of the virus and facilitates its spread (this function has been established in many viral infections, see text). In addition, over-production of plasmin (increased plasmin-receptor occupancy) activates the protease-activated receptor 1 and 2 (PAR 1, 2) signaling pathways which are involved in inflammation and immune responses. The EPCR-protein C complex is probably overwhelmed by hypercoagulability, thereby losing its cytoprotective activity. This virus-related pro-coagulation-inflammatory state also involves macrophages. This pathophysiologic paradigm explains the increased infectivity (and replication?) of the virus and the association between high D-dimer production and the cytokine storm (mainly IL-6, IL-10, and TNF) in COVID-19.

Candidate Homo sapiens genes, from OCR of the figure and alias matching: TMPRSS2, PLG, TF, IL1A, APC, PC
Candidate Mus musculus genes, from OCR of the figure and alias matching: Tmprss2, Plg, Il1a, Apc, pc, tm
